Reaction: diphosphate + (1S,8aR)-delta-cadinene = (2E,6E)-farnesyl diphosphate
Mass and charge balanced.
Compounds:
- diphosphate (MNXM11; chebi:33019), HO7P2, charge -3, SMILES [H]OP(=O)([O-])OP(=O)([O-])[O-]
- (1S,8aR)-delta-cadinene (MNXM2744; chebi:15385), C15H24, charge 0, SMILES CC1=C[C@@H]2C(=C(C)CC[C@H]2C(C)C)CC1
- (2E,6E)-farnesyl diphosphate (MNXM1363833; chebi:175763), C15H25O7P2, charge -3, SMILES CC(C)=CCC/C(C)=C/CC/C(C)=C/COP(=O)([O-])OP(=O)([O-])[O-]

The same reaction in each source database:
- KEGG: trans,trans-Farnesyl diphosphate <=> delta-Cadinene + Diphosphate
- MetaCyc: (2E,6E)-farnesyl diphosphate => (+)-delta-cadinene + diphosphate
- Rhea: (2E,6E)-farnesyl diphosphate = (1S,8aR)-delta-cadinene + diphosphate
- ModelSEED: Farnesyldiphosphate = PPi + H+ + (+)-delta-Cadinene

Names: 2-trans,6-trans-farnesyl-diphosphate diphosphate-lyase (cyclizing, (+)-delta-cadinene-forming); 2-trans,6-trans-Farnesyl-diphosphate diphosphate-lyase (cyclizing, (+)-delta-cadinene-forming); (+)-delta-cadinene synthase; (+)-delta-cadinene-forming); (2E,6E)-farnesyl diphosphate diphosphate-lyase (cyclizing, (+)-delta-cadinene-forming); 2-trans,6-trans-Farnesyl-diphosphate diphosphate-lyase (cyclizing,; D-cadinene synthase; R02311
EC numbers: 4.2.3.13 ((+)-delta-cadinene synthase)
Source identifiers: KEGG R02311, MetaCyc 4.6.1.11-RXN, Rhea 19525, ModelSEED rxn01661
MetaNetX MNXR107437
